Regulog: GntR - Bacillales
Species: Bacillales
Database: RegPrecise 3
Biological process: Gluconate utilization
Effector: D-gluconate; D-glucono-delta-lactone
Regulator family: GntR/Others
Regulator type: Transcription factor
Regulation mode: repressor
Genomes: Oceanobacillus iheyensis HTE831 (4 genes); Bacillus subtilis subsp. subtilis str. 168 (4 genes); Bacillus licheniformis DSM 13 (4 genes)
Most common sites: ATACTTGTATACAAGTAT

Regulated gene orthologs, most conserved first:
- gntR (Transcriptional repressor of gluconate utilization, GntR family): 3 of 3 genomes (OB3190, BSU40050, BLi04286)
- gntK (Gluconokinase (EC 2.7.1.12)): 3 of 3 genomes (OB3189, BSU40060, BLi04287)
- gntP (H+:gluconate symporter): 3 of 3 genomes (OB3188, BSU40070, BLi04288)
- gntZ (6-phosphogluconate dehydrogenase, decarboxylating (EC 1.1.1.44)): 3 of 3 genomes (OB3187, BSU40080, BLi04289)
